Text mining of the figure suggests these Homo sapiens genes: ENPP1, TREX1, DNASE1L3, TTLL4, TTLL6, KAT5, PRMT5, PARP1, ZDHHC18, SENP2, SENP7, CGAS, OTUD3, TRIM38, DAPK3, TRIM10, USP35, TNF

Caption: Regulation of cGAS-STING signaling pathway. Different PTMs of cGAS-STING, including ubiquitylation, palmitoylation, acetylation, can directly trigger the function of cGAS-STING. DNA-PK, as a DNA sensor, has multiple roles in regulating the cGAS-STING pathway. In addition to direct regulation, DNA-PK can promote cytoplasmic translocation of PARP1, and inhibits cGAS-DNA-binding ability through PARylating cGAS. TREX1 and DNAse1L3 degrade the dsDNA, and ENPP1 hydrolyzes extracellular cGAMP, thereby all inhibit the activation of downstream STING. Nucleosome DNA can also inhibit the cGAS activation through H2A-B binding to the cGAS and maintain cGAS in a monomeric state. PTMs, posttranslational modifications; cGAS, GMP-AMP synthase; SITNG, stimulator of interferon genes; DNA-PK, DNA-dependent protein kinase; PARP1, polymerase 1; TREX1, 3′ repair exonuclease 1; ENPP1, ecto-nucleotide pyrophosphatase phosphodiesterase 1
Paper: The multiple faces of cGAS-STING in antitumor immunity: prospects and challenges. Zheqi Zhou, et al. Med Rev (2021). 2024 Apr 15;4(3). PMC11195429, F2
Pathway figure: CGAS-STING signaling pathway
